EC 2.4.1.301: 2'-deamino-2'-hydroxyneamine 1-alpha-D-kanosaminyltransferase (BRENDA)
Reaction: UDP-alpha-D-kanosamine + 2'-deamino-2'-hydroxyneamine = UDP + kanamycin A
Class: Transferases > Glycosyltransferases > Hexosyltransferases
Synonyms: KanE, KanM2
BRENDA pathways: kanamycin biosynthesis
MetaCyc pathways: kanamycin biosynthesis

Protein in Streptomyces kanamyceticus: kanE (Q65CC7) [Park 2011]; studied in [Kudo 2009]
Reaction and mechanism in Streptomyces kanamyceticus: UDP-alpha-D-kanosamine + 2'-deamino-2'-hydroxyneamine = UDP + kanamycin A ((1)) [Kudo 2009]; UDP-alpha-D-kanosamine + 2'-deamino-2'-hydroxyparomamine = UDP + kanamycin X ((4)) [Kudo 2009]; UDP-alpha-D-kanosamine + neamine = UDP + kanamycin B ((2)) [Kudo 2009]; UDP-alpha-D-kanosamine + paromamine = UDP + kanamycin C ((3)) [Kudo 2009]
Natural substrates and products in Streptomyces kanamyceticus: UDP-alpha-D-kanosamine + 2'-deamino-2'-hydroxyneamine -> UDP + kanamycin A (the enzyme is involved in the biosynthetic pathway of kanamycins) [Park 2011]; UDP-alpha-D-kanosamine + 2'-deamino-2'-hydroxyparomamine -> UDP + kanamycin X (the enzyme is involved in the biosynthetic pathway of kanamycins) [Park 2011]; UDP-alpha-D-kanosamine + neamine -> UDP + kanamycin B (the enzyme is involved in the biosynthetic pathway of kanamycins) [Park 2011]; UDP-alpha-D-kanosamine + paromamine -> UDP + kanamycin C (the enzyme is involved in the biosynthetic pathway of kanamycins) [Park 2011]
Substrates and products in Streptomyces kanamyceticus: the enzyme can also accept UDP-alpha-D-glucose with lower efficiency [Park 2011]; UDP-alpha-D-glucose + paromamine -> UDP + ? (paromamine i.e. (1R,2R,3S,4R,6S)-4,6-diamino-2,3-dihydroxycyclohexyl 2-amino-2-deoxy-alpha-D-glucopyranoside. UDP-alpha-D-kanosamine is a better glycosyl donor than UDP-alpha-D-glucose) [Park 2011]; UDP-alpha-D-kanosamine + 2'-deamino-2'-hydroxyneamine -> UDP + kanamycin A (UDP-alpha-D-kanosamine i.e. uridine 5'-[3-(3-amino-3-deoxy-alpha-D-glucopyranosyl) diphosphate]; product: kanamycin A i.e. (1S,2R,3R,4S,6R)-4,6-diamino-3-(6-amino-6-deoxy-alpha-D-glucopyranosyloxy)-2-hydroxycyclohexyl 3-amino-3-deoxy-alpha-D-glucopyranoside) [Park 2011]; UDP-alpha-D-kanosamine + 2'-deamino-2'-hydroxyparomamine -> UDP + kanamycin X (product: kanamycin X i.e. (1S,2R,3R,4S,6R)-4,6-diamino-3-(alpha-D-glucopyranosyloxy)-2-hydroxycyclohexyl 3-amino-3-deoxy-alpha-D-glucopyranoside) [Park 2011]; UDP-alpha-D-kanosamine + neamine -> UDP + kanamycin B (neamine i.e. (1R,2R,3S,4R,6S)-4,6-diamino-2,3-dihydroxycyclohexyl 2,6-diamino-2,6-dideoxy-alpha-D-glucopyranoside; product: kanamycin B i.e. (1R,2S,3S,4R,6S)-4,6-diamino-3-(3-amino-3-deoxy-alpha-D-glucopyranosyloxy)-2-hydroxycyclohexyl 2,6-diamino-2,6-dideoxy-alpha-D-glucopyranoside) [Park 2011]; UDP-alpha-D-kanosamine + paromamine -> UDP + kanamycin C (paromamine i.e. (1R,2R,3S,4R,6S)-4,6-diamino-2,3-dihydroxycyclohexyl 2-amino-2-deoxy-alpha-D-glucopyranoside; product: kanamycin C i.e. (1R,2S,3S,4R,6S)-4,6-diamino-3-(3-amino-3-deoxy-alpha-D-glucopyranosyloxy)-2-hydroxycyclohexyl 2-amino-2-deoxy-alpha-D-glucopyranoside) [Park 2011]
KM in Streptomyces kanamyceticus: 0.03 mM for UDP-alpha-D-kanosamine (37°C, pH not specified in the publication, cosubstrate: paromamine) [Park 2011]; 0.05 mM for paromamine (37°C, pH not specified in the publication, cosubstrate: UDP-alpha-D-kanosamine) [Park 2011]; 0.25 mM for paromamine (37°C, pH not specified in the publication, cosubstrate: UDP-alpha-D-glucose) [Park 2011]; 0.26 mM for UDP-alpha-D-glucose (37°C, pH not specified in the publication, cosubstrate: paromamine) [Park 2011]
kcat in Streptomyces kanamyceticus: 0.053 s-1 for UDP-alpha-D-glucose (37°C, pH not specified in the publication) [Park 2011]; 0.056 s-1 for UDP-alpha-D-kanosamine (37°C, pH not specified in the publication) [Park 2011]
kcat/KM in Streptomyces kanamyceticus: 0.2 mM-1 s-1 for UDP-alpha-D-glucose (37°C, pH not specified in the publication, cosubstrate: paromamine) [Park 2011]; 1.87 mM-1 s-1 for UDP-alpha-D-kanosamine (37°C, pH not specified in the publication, cosubstrate: paromamine) [Park 2011]
Cloning in Streptomyces kanamyceticus: expression in Streptomyces venezuelae. Reconstructed the kanamycin pathway stepwise in a mutant strain of Streptomyces venezuelae lacking the genes for biosynthesis of the native deoxysugar by transplanting plasmids harboring different combinations of putative genes from Streptomyces kanamyceticus in Streptomyces venezuelae and then carrying out biochemical analysis and chemical characterization [Park 2011]; expression in Escherichia coli [Kudo 2009]
Names used in Streptomyces kanamyceticus: KanE [Park 2011]; KanM2 [Kudo 2009]

References:
[Park 2011] Park, J.; Park, S.; Nepal, K.; Han, A.; Ban, Y.; Yoo, Y.; Kim, E.; Kim, E.; Kim, D.; Sohng, J.; Yoon, Y. Discovery of parallel pathways of kanamycin biosynthesis allows antibiotic manipulation (2011), Nat. Chem. Biol., 7, 843-852.
[Kudo 2009] Kudo, F.; Sucipto, H.; Eguchi, T. Enzymatic activity of a glycosyltransferase KanM2 encoded in the kanamycin biosynthetic gene cluster (2009), J. Antibiot., 62, 707-710.